NAD(+) biosynthesis in Moorella thermoacetica (strain ATCC 39073 / JCM 9320)

Class: Cofactor biosynthesis

Sub-pathway: deamido-NAD(+) from nicotinate D-ribonucleotide
Step 1 of 1: Probable nicotinate-nucleotide adenylyltransferase, gene nadD (Moth_0564), UniProt Q2RKZ5, EC 2.7.7.18
  nicotinate beta-D-ribonucleotide + ATP + H(+) = deamido-NAD(+) + diphosphate [RHEA:22860]
  Evidence for the pathway: by sequence model
